Unlinking of the Golgi ribbon during G2 inhibits the recruitment and activation of Aur-A at the centrosome trough a novel mechanism
The role of Aurora-A kinase in the Golgi-dependent control of mitotic entry. Romina Ines Cervigni, et al. Bioarchitecture. 2011 Mar-Apr;1(2):61-65. PMC3158628, F1

Unlinking of the Golgi ribbon during G2 inhibits the recruitment and activation of Aur-A at the centrosome trough a novel mechanism. The Golgi complex is organised as a continuous membranous system composed of stacks interconnected by tubules, a structure known as the “Golgi ribbon.” During the G2 phase of the cell cycle, the Golgi ribbon is cleaved into its constituent “stacks.” A block in Golgi fragmentation (A) impairs Aur-A recruitment at the centrosome (CE). This effects on Aur-A can be explained by two models: the triggering of a signalling pathway that causes the release of Aur-A from the centrosomes (B); or the lack of a positive signal that supports the recruitment of Aur-A to the centrosomes (C). The inhibition of Aur-A recruitment and activation at the centrosome in turn impairs the first activation of Cdk1-CycB at the centrosome during early G2 (light grey box). The Golgi-dependent G2 block is not mediated by known Aur-A activators (i.e., Pak1, HEF1, Ajuba), and nor it is indirectly mediated by Plk1 and Cdk1-CycB complex. In addition, the Golgi-dependent G2 block is not regulated by known G2 checkpoint mediators, which act downstream the Golgi checkpoint. At the onset of mitosis the kinases Aur-A, Plk1 and cycB-Cdk1 become functionally connected by a positive feedback loop, leading to irreversible activation of Cdk1-CycB (dark grey box) and progression into mitosis. In the case of a prolonged inhibition of fragmentation of the Golgi ribbon, additional synergistic mechanisms can help to prolong the cell cycle block. For example, a block of Golgi fragmentation could stimulate a transcription-based response that leads to the expression of inhibitors of Cdk1-CycB (D), or it would impede the activation of a Golgi-based Plk1/Cdk1/CycB2 pathway (E).

Candidate Homo sapiens genes, from OCR of the figure and alias matching: PLK1, AJUBA, CDC25B
